# Q63ZW6
Organism: Mus musculus

Receptors in cell-cell communication lists:
A0A2R8W6P0: listed by OmniPath ligrecextra; PMID 32196115
A0A571BEJ4: listed by OmniPath ligrecextra; PMID 31462748, 25118328, 28968187
A2APM2: listed by OmniPath ligrecextra
Cd93 (Complement component C1q receptor): listed by OmniPath ligrecextra; PMID 1377218
Itga1 (Integrin alpha-1): listed by OmniPath ligrecextra; PMID 32196115
Itga2 (Integrin alpha-2): listed by OmniPath ligrecextra; PMID 32196115, 10381815
Itgav (Integrin alpha-V): listed by OmniPath ligrecextra; PMID 32196115
Itgb1 (Integrin beta-1): listed by OmniPath ligrecextra; PMID 32196115, 10381815
Sdc1 (Syndecan-1): listed by OmniPath ligrecextra
Sdc4 (Syndecan-4): listed by OmniPath ligrecextra